EC 3.1.3.31, nucleotidase (SABIO-RK enzyme)
Other names: nucleotide phosphohydrolase; nucleotide phosphatase; nucleotide-specific phosphatase; NSP I; NSP II; deoxyribonucleoside-activated nucleotidase (DAN); deoxyinosine-activated nucleotidase (DIAN); acid nucleotidase
Class: Hydrolases > Acting on ester bonds > Phosphoric monoester hydrolases

Reactions measured:
- H2O + IMP <-> Phosphate + Inosine
- H2O + XMP <-> Phosphate + Xanthosine
- H2O + GMP <-> Phosphate + Guanosine
- H2O + UMP <-> Phosphate + Uridine
- H2O + CMP <-> Phosphate + Cytidine
- H2O + dAMP <-> Phosphate + Deoxyadenosine
- H2O + dGMP <-> Phosphate + Deoxyguanosine
- H2O + Adenosine 3'-phosphate <-> Phosphate + Adenosine
- H2O + Guanosine 3'-phosphate <-> Phosphate + Guanosine
- H2O + dTMP <-> Phosphate + Thymidine
- H2O + Uridine 3'-phosphate <-> Phosphate + Uridine
- H2O + dUMP <-> Phosphate + 2'-Deoxyuridine
- H2O + Nucleotide <-> Phosphate + Nucleoside
- H2O + 4-Nitrophenyl phosphate <-> Phosphate + p-Nitrophenol
- H2O + 2'-Deoxyguanosine 3'-phosphate <-> Phosphate + Deoxyguanosine
- H2O + Adenosine 2'-phosphate <-> Phosphate + Adenosine
- H2O + dIMP <-> Phosphate + Deoxyinosine
- H2O + Deoxythymidine 3'-phosphate <-> Phosphate + Thymidine
- H2O + Deoxythymidine 3',5'-diphosphate <-> Phosphate + dTMP